Type: small molecule
Organism: Homo sapiens

Curated causal relations that act on it:
1. STOML2 (Stomatin-like protein 2, mitochondrial) up-regulates the quantity of [this small molecule] (indirect).
  Evidence (PMID 20359165; Homo sapiens): In addition, mitochondrial and whole-cell [this small molecule] levels in resting SLP-2hi T cells were significantly higher than those in SLP-2lo T cells (P < 0.05) (Fig. 7d). Such an increase in [this small molecule] levels in SLP-2hi T cells correlated with increased resistance to depletion of mitochondrial [this small molecule] with oligomycin
2. [this small molecule] synthase (complex: ATP5PD, ATP5MG, MT-ATP8, ATP5MC1, ATP5F1B, ATP5PF, ATP5PB, ATP5F1A, ATP5F1D, ATP5F1C, ATP5PO, ATP5ME, ATP5IF1) up-regulates the quantity of [this small molecule] by chemical modification.
  Evidence (PMID 21874297; Homo sapiens): Human mitochondrial (mt) [this small molecule] synthase, or complex V consists of two functional domains: F(1), situated in the mitochondrial matrix, and F(o), located in the inner mitochondrial membrane. Complex V uses the energy created by the proton electrochemical gradient to phosphorylate ADP to [this small molecule].
3. ADK (Adenosine kinase) down-regulates the quantity of [this small molecule] by chemical modification.
  Evidence (PMID 33961946; Homo sapiens): Adenosine kinase (ADK) is the key regulator of adenosine and catalyzes the metabolism of adenosine to 5′-adenosine monophosphate. The enzyme exists in two isoforms: a long isoform (ADK-long, ADK-L) and a short isoform (ADK-short, ADK-S).
4. Adenylate_cyclase (protein family: ADCY6, ADCY3, ADCY9, ADCY5, ADCY8, ADCY7, ADCY2, ADCY1, ADCY4, ADCY10) down-regulates the quantity of [this small molecule] by chemical modification.
  Evidence (PMID 11376933; Homo sapiens): To date, ten different mammalian isoforms of adenylyl cyclase (AC) have been cloned and characterized. Each isoform has its own distinct tissue distribution and regulatory properties, providing possibilities for different cells to respond diversely to similar stimuli. The product of the enzymatic reaction catalyzed by ACs, cyclic AMP (cAMP) has been shown to play a crucial role for a variety of fundamental physiological cell functions ranging from cell growth and differentiation, to transcriptional regulation and apoptosis.

Regulated entity: ATP
Identifier: CHEBI:15422